Organism: Homo sapiens

Steps in order:

Step 1. EsxG binds esxH
Inputs: EsxG + EsxH
Outputs: EsxH:EsxG
Compartment: cytosol
ESAT-6-like proteins EsxG and EsxH form a stable 1:1 heterodimeric complex. The structure of the complex consists of a four-helix bundle with flexible N- and C-terminal arms (Lightbody et al. 2004, Ilghari et al. 2011).
Where:
  EsxH:EsxG = complex of EsxG, EsxH
References, PMID: 21730061, 15336430
Leads to: step 2

Step 2. EsxG:EsxH gets secreted
Inputs: EsxH:EsxG [cytosol]
Outputs: EsxH:EsxG [phagocytic vesicle lumen]
The ESX-3 type VII secretion system transports the ESAT-6-like proteins esxG:esxH heterodimer from the bacterium to the host phagocytic vesicle lumen (Mehra et al. 2013, Tufariello et al. 2016).
References, PMID: 24204276, 26729876
Leads to: step 3

Step 3. EsxG:EsxH binds HGS
Inputs: HGS + EsxH:EsxG
Outputs: HGS:esxG:esxH
Compartment: phagocytic vesicle lumen
The complex of ESAT-6-like proteins EsxG:EsxH respond to sterile membrane damage, recognizing either the damaged membrane itself or recruited proteins (Mittal et al. 2016). The EsxG:EsxH complex disrupts membrane repair and host trafficking by binding to hepatocyte growth factor-regulated tyrosine kinase substrate (HGS/Hrs) a component of human ESCRT (Mehra et al. 2013).
Where:
  HGS:esxG:esxH = complex of HGS, EsxH:EsxG
References, PMID: 30482832, 24204276

Genes (1): HGS
Mycobacterium tuberculosis H37Rv genes: esxG, esxH

Pathway: Inhibition of membrane repair
Reactome R-HSA-9635644; GO: symbiont-mediated perturbation of host process (GO:0044003)

Part of: Response of Mtb to phagocytosis

When the phagosomal membrane is injured, this is sensed and acted upon both by the host phagocyte and Mtb. While the host repair system is activated, the bacterium is secreting proteins that block host repair components, effectively inhibiting repair (Mittal et al. 2018).
References, PMID: 30482832